Reaction: H2O + 2-Hydroxy-4,6-diamino-1,3,5-triazine <-> NH3 + 2,4-Dihydroxy-6-amino-1,3,5-triazine (SABIO-RK)
Pathways: Atrazine degradation; Microbial metabolism in diverse environments
KEGG Reaction: R06969